Curated chemical-gene interactions, Comparative Toxicogenomics Database
Organism: Bos taurus

Interactions in context:
- CAT protein results in increased oxidation of the compound (PMID 16079130)

Compound: Pyrogallol (MeSH D011748)
